RHEA:56364: 13-dihydrocarminomycin + NADPH + O2 + H(+) = carminomycin + NADP(+) + 2 H2O

Left side:
- 13-dihydrocarminomycin [(13R)-13-dihydrocarminomycin(1+)]: CHEBI:140330; formula C26H30NO10, charge 1; SMILES C[C@@H]1O[C@@H](O[C@H]2C[C@](O)([C@@H](C)O)Cc3c(O)c4c(c(O)c32)C(=O)c2c(O)cccc2C4=O)C[C@H]([NH3+])[C@@H]1O
- NADPH [NADPH(4−)]: CHEBI:57783; formula C21H26N7O17P3, charge -4; SMILES NC(=O)C1=CN([C@@H]2O[C@H](COP(=O)([O-])OP(=O)([O-])OC[C@H]3O[C@@H](n4cnc5c(N)ncnc54)[C@H](OP(=O)([O-])[O-])[C@@H]3O)[C@@H](O)[C@H]2O)C=CC1
- O2 [dioxygen]: CHEBI:15379; formula O2, charge 0; SMILES O=O
- H(+) [hydron]: CHEBI:15378; formula H, charge 1; SMILES [H+]
Right side:
- carminomycin [carminomycin(1+)]: CHEBI:75730; formula C26H28NO10, charge 1; SMILES CC(=O)[C@]1(O)Cc2c(O)c3c(c(O)c2[C@@H](O[C@H]2C[C@H]([NH3+])[C@H](O)[C@H](C)O2)C1)C(=O)c1c(O)cccc1C3=O
- NADP(+) [NADP(3−)]: CHEBI:58349; formula C21H25N7O17P3, charge -3; SMILES NC(=O)c1ccc[n+]([C@@H]2O[C@H](COP(=O)([O-])OP(=O)([O-])OC[C@H]3O[C@@H](n4cnc5c(N)ncnc54)[C@H](OP(=O)([O-])[O-])[C@@H]3O)[C@@H](O)[C@H]2O)c1
- 2 x H2O [water]: CHEBI:15377; formula H2O, charge 0; SMILES O
Reaction SMILES (left to right): C[C@@H]1O[C@@H](O[C@H]2C[C@](O)([C@@H](C)O)CC3=C2C(O)=C2C(=O)C4=C(O)C=CC=C4C(=O)C2=C3O)C[C@H]([NH3+])[C@@H]1O.NC(=O)C1=CN([C@@H]2O[C@H](COP(=O)([O-])OP(=O)([O-])OC[C@H]3O[C@@H](N4C=NC5=C4N=CN=C5N)[C@H](OP(=O)([O-])[O-])[C@@H]3O)[C@@H](O)[C@H]2O)C=CC1.O=O.[H+]>>CC(=O)[C@]1(O)CC2=C(C(O)=C3C(=O)C4=C(O)C=CC=C4C(=O)C3=C2O)[C@@H](O[C@H]2C[C@H]([NH3+])[C@H](O)[C@H](C)O2)C1.NC(=O)C1=CC=C[N+]([C@@H]2O[C@H](COP(=O)([O-])OP(=O)([O-])OC[C@H]3O[C@@H](N4C=NC5=C4N=CN=C5N)[C@H](OP(=O)([O-])[O-])[C@@H]3O)[C@@H](O)[C@H]2O)=C1.[H]O[H].[H]O[H]
Status: approved, chemically balanced.
Cross-references: MetaCyc RXN-16479; KEGG R06692

Enzymes curated in Swiss-Prot (3 proteins, 3 organisms):
- Streptomyces peucetius: doxA, Cytochrome P-450 monooxygenase DoxA (Q9ZAU3; experimental; PMID:9864344)
- Streptomyces peucetius subsp. caesius: doxA, Cytochrome P-450 monooxygenase DoxA (Q93MI2; experimental; PMID:5365804)
- Streptomyces sp. (strain C5): doxA, Cytochrome P-450 monooxygenase DoxA (Q59971; experimental; PMID:11463295, PMID:8655530, PMID:9098063, PMID:9864343)

Literature: PMID:9864343, PMID:11463295, PMID:9098063
